Pathway figure: Advances on the Understanding of the Origins of Synaptic Pathology in AD.
Paper: Advances on the Understanding of the Origins of Synaptic Pathology in AD. Pascale Nathalie Lacor. Curr Genomics. 2007 Dec;8(8):486-508. PMC2647163, F3
Automatic matches of the figure's words to Homo sapiens gene names (unchecked): INSR, RAC1, FYN, ARC, GSK3B, CDK5, BDNF

Caption: Summarized neurotoxic mechanisms of synaptically bound ADDLs.Proposed mechanistic pathway for synaptically-bound ADDLs implicated in the induction of aberrations in dendritic spine composition and morphology and how this mechanism is related to synaptic dysfunction and connectivity loss in AD. Aβ generated by cleavage of APP can accumulate and adopt oligomeric conformations of the ADDL-type that will bind to a postsynaptic membrane receptor (protein X) not yet identified but putatively located in the NMDA-R complex triggering Ca2+ influx followed by various changes in kinases/phosphatases activity that lead to: 1) reorganization of memory-essential receptors (NMDA-R, AMRA-R, EphB and InsR) from the cell surface most probably due to faulty receptor endocytosis. Various mechanisms have been proposed: one of them implicated Arc overexpression in the withdrawal of AMRA-R, while another suggested that NMDA-R endocytosis results from ADDL-induced activation of the a7nAchR and participation of signaling molecules such as STEP and Fyn. Alterations in dynamin 2 and endophilin, an enzyme involved in endocytic machinery controlling receptor turnover, has also been proposed. 2) deregulation of actin cytoskeletal dynamics which might result from the activation of Arc. At this level, rearrangement inside the actin-binding protein network, which is partially composed of Arc, Drebrin, Cofilin and Spinophilin, takes place disrupting the “spine morphology motor” and therefore proper synaptic plasticity. PAK and RhoGTPases activities are believed to play a major role in the actin cytoskeleton dynamics, its reduced activity leading to loss of drebrin and activation of cofilin, an actin-depolymerizing molecule. 3) Modifications of the microtubule network examplified by the hyperphosphorylation of tau and the alterations in tubulin and MAP2 (not represented here). 4) Possible interference with expression of survival and “killer” genes through the CREB pathway. For clarity purpose, other possible factors (e.g. oxidative stress, mitochondrial dysfunction, presynaptic neurotransmitter release) that might be implicated in synaptic receptor expression and spine morphology have been omitted.
